An enzyme

## Reaction
* dolichyl D-xylosyl phosphate + protein = dolichyl phosphate + D-xylosylprotein

## Reactions in KEGG
* Dolichyl D-xylosyl phosphate + [Protein]-L-serine <=> Dolichyl phosphate + D-Xylosylprotein (R03356)

## Substrates
* dolichyl D-xylosyl phosphate; protein

## Products
* dolichyl phosphate; D-xylosylprotein

The enzyme described above: dolichyl-xylosyl-phosphate---protein xylosyltransferase
EC 2.4.2.33
Class: Transferases > Glycosyltransferases > Pentosyltransferases
Systematic name: dolichyl-D-xylosyl-phosphate:protein D-xylosyltransferase

## History
* EC 2.4.2.33 created 1984

## References
* Waechter CJ et al. Evidence for xylosyl lipids as intermediates in xylosyl transfers in hen oviduct membranes. Biochem Biophys Res Commun 56:343-50 (1974) PMID:4823870
